Biotic stress response gene network
Organism: Oryza sativa. WikiPathways WP4364.
Classified as: stress response pathway; signaling pathway

Biotic stress response gene-network in rice, with annotation of kinases and hub genes.

How the pathway is wired (the order is not curated; it follows the arrows of the diagram):
1. XB3 (LOC4337598) binds XA21
2. XB3 (LOC4337598) binds XA21 (dashed line; protein-protein interaction)
3. XA21 binds XB11 (LOC4325968)
4. XA21 binds RAR1 (LOC4329567) (dashed line)
5. XA21 binds RAR1 (LOC4329567)
6. XA21 binds SGT1 (LOC4345711) (dashed line)
7. XA21 binds SGT1 (LOC4345711) (PMID 21533176)
8. XA21 binds XB22 (LOC4342513) (protein-protein interaction measured by two-hybrid assay.; PMID 21533176)
9. XB11 (LOC4325968) -- XB11IP-2 (LOC4344669) (PMID 21533176)
10. XB11 (LOC4325968) binds XA21 (dashed line)
11. RAR1 (LOC4329567) -- RACK1A (LOC4324115) (PMID 21533176)
12. RAR1 (LOC4329567) -- OSRac1 (LOC4325879)
13. RAR1 (LOC4329567) -- HSP90 (LOC4347402)
14. RAR1 (LOC4329567) -- SGT1 (LOC4345711) (PMID 21533176)
15. OSRac1 (LOC4325879) binds OsRBOHB (LOC4326027) (PMID 21533176)
16. OSRac1 (LOC4325879) binds HSP90 (LOC4347402) (PMID 21533176)
17. OSRac1 (LOC4325879) binds OsMPK1 (LOC4340170) (PMID 21533176)
18. SGT1 (LOC4345711) -- RAR1 (LOC4329567)
19. SGT1 (LOC4345711) -- HSP90 (LOC4347402) (PMID 21533176)
20. XB22 (LOC4342513) -- RAR1 (LOC4329567) (PMID 21533176)
21. XB22 (LOC4342513) binds HSP90 (LOC4347402) (dashed line)
22. XB22 (LOC4342513) -- SGT1 (LOC4345711)
23. XB22 (LOC4342513) binds OSEREBP1 (LOC4330935) (PMID 21533176)
24. XB22 (LOC4342513) binds XB12 (LOC4349500) (dashed line; PMID 21533176)
25. XB22 (LOC4342513) binds XB12 (LOC4349500) (PMID 21533176)
26. XB12 (LOC4349500) binds XB12IP-5 (PMID 21533176)
27. XB24 (LOC4324614) binds XA21 (dashed line)
28. XB24 (LOC4324614) binds XA21
29. XB21 (LOC4352459) binds XA21
30. XB15 (LOC4334600) binds XA21 (dashed line)
31. PBZ1IP-1 (LOC4331852) -- PBZ1 (LOC4352491) (PMID 21533176)
32. PBZ1 (LOC4352491) -- XB11IP-1 (LOC9267082) (PMID 21533176)
33. XB11IP-1 (LOC9267082) -- XB11 (LOC4325968) (PMID 21533176)
34. XB11IP-1 (LOC9267082) -- XB11 (LOC4325968)
35. PBZ1IP-2 (LOC4333610) -- PBZ1 (LOC4352491) (PMID 21533176)
36. XB2IP-2 (LOC4337211) binds XB2 (LOC4340764) (XB2 interacts with XB2IP-2. Evidence: yeast two-hybrid assay and BIFC.; PMID 21533176)
37. XB2 (LOC4340764) binds XB2-IP-3 (LOC4346462) (XB2 interacts with XB2IP-3. Evidence: yeast two-hybrid assay.; PMID 21533176)
38. XB2 (LOC4340764) binds XB2IP-4 (LOC4328298) (XB2IP-4 interacts with XB2. Evidence: yeast two-hybrid assay.; PMID 21533176)
39. XB2 (LOC4340764) -- XB2IP-1 (LOC4341860) (XB2 interacts with XB2IP-1. Evidence: yeast two-hybrid assay.; PMID 21533176)
40. XB2 (LOC4340764) -- XA21 (PMID 21533176)
41. XB2 (LOC4340764) binds XA21 (PMID 21533176)
42. OsWRKY28 binds OsWRKY62 (LOC4347070) (PMID 21533176)
43. OsWRKY62 (LOC4347070) binds XA21 (PMID 21533176)
44. OsWRKY62 (LOC4347070) binds XA21 (dashed line; PMID 21533176)
45. SnRK1A (LOC4339410) binds OsWRKY62 (LOC4347070) (PMID 21533176)
46. SnRK1A (LOC4339410) -- Os02g0817000 (LOC4331145) (PMID 21533176)
47. Os02g0817000 (LOC4331145) binds OsMPK5 (LOC4332475) (Os02g0817000 interacts with OsMPK5)
48. OsMPK5 (LOC4332475) binds XB2 (LOC4340764) (PMID 21533176)
49. OsMPK5 (LOC4332475) binds Os01g0250900 (LOC4327102) (OsMPK5 interacts with Os01g0250900.; PMID 21533176)
50. OsMPK5 (LOC4332475) binds OsMKK4 (LOC4330957) (OsMPK5 interacts with OsMKK4.)
51. Os01g0250900 (LOC4327102) binds OsMPK8 (LOC4326853)
52. OSMPK12 (LOC4342017) binds OSEREBP1 (LOC4330935) (PMID 21533176)
53. GA inhibits OsWRKY71 (LOC4328512)
54. OsWRKY71 (LOC4328512) binds OsWRKY62 (LOC4347070)
55. XB22IP-1 (LOC4349560) binds XB22 (LOC4342513) (PMID 21533176)
56. OsWRKY67 (LOC4337998) binds XB12 (LOC4349500) (PMID 21533176)
57. GIP-23 (LOC4349242) binds OsMPK8 (LOC4326853)
58. GIP-23 (LOC4349242) binds GRNL1 (GRNL1 and GIP-23 interact with each other. Evidence: yeast two-hybrid.; PMID 21533176)
59. GRNL1 binds GIP13 (LOC9267778)
60. GRNL1 binds GIP-20 (LOC4346333) (GIP-20 interacts with GRNL1; PMID 21533176)
61. GRNL1 binds GIP-11 (LOC4330931) (GRNL1 interacts with GIP-11; PMID 21533176)
62. GRNL1 binds GIP-18 (LOC4346410) (GRNL1 interacts with GIP-18)
63. GRNL1 binds GIP-9 (LOC4334027) (GRNL1 interacts with GIP-9; PMID 21533176)
64. GIP-1 (OsGLO1) binds GRNL1
65. GIP-6 (LOC4336125) binds GRNL1 (GIP-6 interacts with GRNL1. Evidence: yeast two-hybrid assay.; PMID 21533176)
66. TGA2.1IP-1 (LOC4343742) binds rTGA2.1 (LOC4344349) (TGA2.1 interacts with TGA21.IP-1.; PMID 21533176)
67. rTGA2.1 (LOC4344349) binds GRNL1 (TGA2.1 and GRNL1 interact with each other. Evidence: yeast two-hybrid assay.; PMID 21533176)
68. rTGA2.1 (LOC4344349) binds GRNL2 (LOC9269297) (GRNL2 interacts with TGA2.1. Evidence: yeast two-hybrid assay.; PMID 21533176)
69. rTGA2.1 (LOC4344349) binds NH1 (LOC4327315) (NH1 interacts with TGA2.1. Evidence: yeast two-hybrid assay.; PMID 21533176)
70. NH1 (LOC4327315) binds TGA2.2 (NH1 interacts with TGA2.2. Evidence: yeast two-hybrid assay.; PMID 21533176)
71. NH1 (LOC4327315) binds NRRH2 (LOC4324018) (NH1 interacts with NRRH2. Evidence: yeast two-hybrid assay.; PMID 21533176)
72. NH1 (LOC4327315) binds rLG2 (LOC4325063) (rLG2 interacts with NH1. Evidence: yeast two-hybrid assay.)
73. NH1 (LOC4327315) binds NRRH1 (NRRH1 interacts with NH1.; PMID 21533176)
74. NH1 (LOC4327315) binds NRR (LOC107278621)
75. NH1 (LOC4327315) binds NRRH3 (LOC4324051) (NRRH3 interacts with NH1. Evidence: yeast two-hybrid.)
76. NH1 (LOC4327315) binds TGA2.3 (TGA2.3 interacts with NH1. Evidence: yeast two-hybrid.; PMID 21533176)
77. TGA2.2 binds GRNL1 (TGA2.2 interacts with GRNL1. Evidence: yeast two-hybrid assay.; PMID 21533176)
78. NRR (LOC107278621) binds NH2 (LOC4325503)
79. NRR (LOC107278621) binds NRRIP-3 (LOC107278706) (NH1 interacts with NRRIP-3; PMID 21533176)
80. NRR (LOC107278621) binds NRRIP-2 (LOC4343341) (NH1 interacts with NRRIP-2.; PMID 21533176)
81. NRR (LOC107278621) binds NRRIP-1
82. TGA2.1IP-2 (LOC4352595) binds rTGA2.1 (LOC4344349) (TGA2.1 interacts with TGA2.1-IP2; PMID 21533176)

Also drawn, without a connecting line: Kinase; TF

Members (63): LOC4330957, LOC4349500, LOC4340170, LOC4328512, OsGLO1, LOC4352459, LOC4327102, LOC4332475, LOC9269297, LOC4324018, LOC4345711, LOC4326853, LOC4340764, GRNL1, LOC4349242, LOC4344349, TGA2.2, LOC4346333, LOC4336125, LOC4346410, LOC4330931, LOC4334027, LOC4327315, LOC4324051, LOC107278621, LOC107278706, RH1, TGA2.3, LOC4325063, NRRIP-1, LOC4352595, LOC4343742, LOC4325503, LOC4343341, LOC4341860, LOC4337211, LOC4346462, LOC4328298, XA21, LOC4337598, LOC4339410, LOC4331145, WRKY28, LOC4325968, LOC9267082, LOC4331852, LOC4334600, LOC4352491, LOC4344669, LOC4333610, LOC4342513, LOC4326027, LOC4325879, LOC4329567, LOC4342017, LOC4330935, LOC4349560, LOC4347402, LOC4337998, LOC4324115, LOC4324614, LOC9267778, LOC4347070

Diagram labels: Biotic stress response gene network in rice; Legend; Kinase / signaling molecule; Transcription Factor/ hub genes; Repression or inhibition; Hormone; Proteins; Protein-protein interaction measured by bimolecular fluorescence complementation (BiFC); Protein-protein interaction measured by yeast two-hybrid assay
Notes on components:
- OsMKK4 (LOC4330957): Os02g0787300|mRNA|AK120525|CDS+3'UTR
- XB12 (LOC4349500): Os10g0577700|mRNA|AK061718|CDS+3'UTR
- OsMPK1 (LOC4340170): Os06g0154500|mRNA|AB183398|CDS+3'UTR
- OsWRKY71 (LOC4328512): Os02g0181300|mRNA|AK058773|CDS+3'UTR
- XB21 (LOC4352459): Os12g0548200|mRNA|AK072993|CDS+3'UTR
- Os01g0250900 (LOC4327102): Os01g0250900|mRNA|AK065179|CDS+3'UTR
- OsMPK5 (LOC4332475): Os03g0285800|mRNA|AF216315|CDS+3'UTR
- GRNL2 (LOC9269297): Os05g0563900|mRNA|AK062897|UTR
- NRRH2 (LOC4324018): Os01g0508500|mRNA|AK120501|CDS+3'UTR
- SGT1 (LOC4345711): Os08g0447200|mRNA|AK067377|CDS+3'UTR
- OsMPK8 (LOC4326853): Os01g0665200|mRNA|AJ512643|CDS+3'UTR
- XB2 (LOC4340764): Os06g0283200|mRNA|AK073829|CDS+3'UTR
- NH1 (LOC4327315): Os01g0194300|mRNA|AK120715|CDS+3'UTR
- NRRH3 (LOC4324051): Os01g0508100|COMBINER_EST|CI557510|0
- NRR (LOC107278621): Os01g0130200|COMBINER|CI449644|6
- NRRIP-3 (LOC107278706): Os11g0139500|mRNA|AK103113|CDS+3'UTR
- NRRH1: Os05g0368000|COMBINER_EST|Os05g0368000|8
- TGA2.3: Os01g0279900|mRNA|AB051296|CDS+3'UTR
- rLG2 (LOC4325063): Os01g0859500|mRNA|AK101338|CDS+3'UTR
- TGA2.1IP-2 (LOC4352595): Os12g0573200|mRNA|AK111522|CDS+3'UTR
- TGA2.1IP-1 (LOC4343742): Os07g0585000|mRNA|AK071269|CDS+3'UTR
- NRRIP-2 (LOC4343341): Os07g0508300|mRNA|AK063908|CDS+3'UTR
- XB2IP-1 (LOC4341860): Os06g0681400|mRNA|AK121590|CDS+3'UTR
- XB2IP-2 (LOC4337211): Os04g0648500|mRNA|AK064227|CDS+3'UTR
- XB2-IP-3 (LOC4346462): Os09g0133800|mRNA|AK060425|CDS+3'UTR
- XB2IP-4 (LOC4328298): Os02g0148300|mRNA|AK071342|CDS+3'UTR
- XB3 (LOC4337598): Os05g0112000|mRNA|AF272860|CDS
- SnRK1A (LOC4339410): Os05g0530500|mRNA|AF062479|CDS+3'UTR
- OsWRKY28: Os06g0649000|mRNA|AK106282|CDS+3'UTR
- XB11IP-1 (LOC9267082): Os11g0568700|mRNA|AK099671|CDS+3'UTR
- PBZ1IP-1 (LOC4331852): Os03g0183800|mRNA|AK100621|CDS+3'UTR
- XB15 (LOC4334600): Os03g0821300|mRNA|AJ575237|5'UTR+CDS
- PBZ1 (LOC4352491): Os12g0555500|mRNA|AK071613|CDS+3'UTR
- XB11IP-2 (LOC4344669): Os08g0151700|mRNA|AK073149|CDS+3'UTR
- PBZ1IP-2 (LOC4333610): |mRNA|AB011368|CDS+3'UTR
- XB22 (LOC4342513): Os07g0171100|mRNA|AF272978|CDS+3'UTR
- OsRBOHB (LOC4326027): Os01g0360200|mRNA|AK060770|CDS+3'UTR
- OSRac1 (LOC4325879): OsRac1 Expresses in seed and a key component of rice defense and submergence tolerance signaling pathway. 3: WikiPathways for plants: a community pathway curation portal and a case study in rice and arabidopsis seed development networks.; Hanumappa M; Preece J; Elser J; Nemeth D; Bono G; Wu K; Jaiswal P; Rice (N Y); 2013; PubMed 19: Towards establishment of a rice stress response interactome.; Seo YS; Chern M; Bartley LE; Han M; Jung KH; Lee I; Walia H; Richter T; Xu X; Cao P; Bai W; Ramanan R; Amonpant F; Arul L; Canlas PE; Ruan R; Park CJ; Chen X; Hwang S; Jeon JS; Ronald PC; PLoS Genet; 2011; PubMed
- OSRac1 (LOC4325879): Os01g0229400|mRNA|AB029508|CDS+3'UTR
- RAR1 (LOC4329567): Os02g0535400|mRNA|AK111881|CDS+3'UTR
- OSMPK12 (LOC4342017): Os06g0708000|mRNA|AF177392|CDS+3'UTR
- OSEREBP1 (LOC4330935): Os02g0782700|mRNA|AF193803|CDS+3'UTR
- XB22IP-1 (LOC4349560): Os11g0106900|COMBINER_EST|CI445507|0
- HSP90 (LOC4347402): Os09g0482100|mRNA|AB111810|CDS+3'UTR
- OsWRKY67 (LOC4337998): Os05g0183100|mRNA|AK066252|CDS+3'UTR
- RACK1A (LOC4324115): Guanine nucleotide-binding protein subunit beta-like protein A (RACK1A) Expresses in seed and is involved in XA21 mediated immunity and submergence tolerance in rice pathways
- XB24 (LOC4324614): XB24, ATPase Expresses in seed and is involved in XA21 mediated immunity and subergemce tolerance in rice pathways
- GIP13 (LOC9267778): GIP13, Nicotinanamine aminotransferase Expresses in seed and is involved in XA21 mediated immunity and submergence tolerance in rice pathways
- OsWRKY62 (LOC4347070): WRKY Family transcription factor 62 involved in biotic stress response and in NAC10 mediated abiotic stress response
Literature for components:
- GRNL1: PMID 21533176
- NH1 (LOC4327315): PMID 21533176
- XA21: PMID 21533176
- HSP90 (LOC4347402): PMID 21533176
- RACK1A (LOC4324115): PMID 24280312, 21533176
- GIP13 (LOC9267778): PMID 24280312, 21533176
- OsWRKY62 (LOC4347070): PMID 20335401
References:
- Guo X et al. (2013) The rice GERMINATION DEFECTIVE 1, encoding a B3 domain transcriptional repressor, regulates seed germination and seedling development by integrating GA and carbohydrate metabolism. Plant J. PMID 23581288
- Jeong JS et al. (2010) Root-specific expression of OsNAC10 improves drought tolerance and grain yield in rice under field drought conditions. Plant Physiol. PMID 20335401
- Hu H et al. (2006) Overexpressing a NAM, ATAF, and CUC (NAC) transcription factor enhances drought resistance and salt tolerance in rice. Proc Natl Acad Sci U S A. PMID 16924117
- Todaka D et al. (2015) Recent advances in the dissection of drought-stress regulatory networks and strategies for development of drought-tolerant transgenic rice plants. Front Plant Sci. PMID 25741357
- Nigam D et al. (2015) Synergistic regulatory networks mediated by microRNAs and transcription factors under drought, heat and salt stresses in Oryza Sativa spp. Gene. PMID 25445270
- Mohanty B et al. (2016) Identification of candidate network hubs involved in metabolic adjustments of rice under drought stress by integrating transcriptome data and genome-scale metabolic network. Plant Sci. PMID 26566840
- Lakshmanan M et al. (2014) Metabolic and transcriptional regulatory mechanisms underlying the anoxic adaptation of rice coleoptile. AoB Plants. PMID 24894389
- Nie DM et al. (2013) Genome-wide analysis of endosperm-specific genes in rice. Gene. PMID 23948082
- Hanumappa M et al. (2013) WikiPathways for plants: a community pathway curation portal and a case study in rice and arabidopsis seed development networks. Rice (N Y). PMID 24280312
- Lee DK et al. (2015) The NF-YA transcription factor OsNF-YA7 confers drought stress tolerance of rice in anabscisic acid independent manner. Plant Sci. PMID 26706071
- E ZG et al. (2014) Mini review roles of the bZIP gene family in rice. Genet Mol Res. PMID 24782137
- Cheng S et al. (2014) The rice WUSCHEL-related homeobox genes are involved in reproductive organ development, hormone signaling and abiotic stress response. Gene. PMID 25106855
- Mittal D et al. (2009) Heat shock factor gene family in rice: genomic organization and transcript expression profiling in response to high temperature, low temperature and oxidative stresses. Plant Physiol Biochem. PMID 19539489
- Hu H et al. (2008) Characterization of transcription factor gene SNAC2 conferring cold and salt tolerance in rice. Plant Mol Biol. PMID 18273684
- Mohanty B et al. (2012) Patterns of cis-element enrichment reveal potential regulatory modules involved in the transcriptional regulation of anoxia response of japonica rice. Gene. PMID 23010196
- Sano N et al. (2013) Proteomic analysis of stress-related proteins in rice seeds during the desiccation phase of grain filling Plant Biotechnology.
- Huang L et al. (2014) Comparative transcriptome sequencing of tolerant rice introgression line and its parents in response to drought stress. BMC Genomics. PMID 25428615
- Guo WJ et al. (2008) An abscisic acid-induced protein, HVA22, inhibits gibberellin-mediated programmed cell death in cereal aleurone cells. Plant Physiol. PMID 18583533
- Takasaki H et al. (2010) The abiotic stress-responsive NAC-type transcription factor OsNAC5 regulates stress-inducible genes and stress tolerance in rice. Mol Genet Genomics. PMID 20632034
- Amir Hossain M et al. (2010) The bZIP transcription factor OsABF1 is an ABA responsive element binding factor that enhances abiotic stress signaling in rice. Plant Mol Biol. PMID 20039193
- Seo YS et al. (2011) Towards establishment of a rice stress response interactome. PLoS Genet. PMID 21533176
- Joo J et al. (2013) Abiotic stress responsive rice ASR1 and ASR3 exhibit different tissue-dependent sugar and hormone-sensitivities. Mol Cells. PMID 23620302
- Yun KY et al. (2010) Transcriptional regulatory network triggered byoxidative signals configures the early response mechanisms of japonica rice to chilling stress. BMC Plant Biol. PMID 20100339